Regulon: BirA regulon
Species: Streptococcus agalactiae 2603V/R
Database: RegPrecise 3
Biological process: Biotin biosynthesis
Effector: Biotin
Regulator family: BirA
Regulator locus tag: SAG0830
Regulog: BirA - Streptococcaceae
Regulator type: Transcription factor
Regulation mode: repressor
Size: 7 genes in 3 operons
Method: comparative genomics reconstruction; positions are relative to the first gene's start codon

Regulated operons:
Operon SAG0465-yhfS-yhfT
  Site: ATTGTAAAC-(16)-GTTAACAAT at -79 (score 8)
  SAG0465: putative thioesterase
  yhfS (SAG0466): Putative acetyl-CoA acetyltransferase (EC 2.3.1.9)
  yhfT (SAG0467): Long-chain-fatty-acid--CoA ligase (EC 6.2.1.3)
Operon bioB-bioY2
  Site: ATTGTTAAC-(16)-GTTTACAAT at -78 (score 8.4)
  bioB (SAG0464): Biotin synthase (EC 2.8.1.6)
  bioY2 (SAG0463): Substrate-specific component BioY of biotin ECF transporter
Operon yemC-bioY2
  Site: TTTGTTAAC-(15)-GTTGACAAT at -72 (score 8.4)
  yemC (SAG0397): Zinc finger protein
  bioY2 (SAG0398): Substrate-specific component BioY of biotin ECF transporter
